SEED subsystem: Cysteine Biosynthesis

Cysteine biosynthesis constitutes the primary pathway for incorporation of organic sulfur
into cellular components. Cysteine serves as a precursor for methionine biosynthesis.

The biosynthesis of L-cysteine in enteric bacteria, such as Salmonella typhimurium and Escherichia coli, and in plants proceeds via a two-step pathway. The amino acid precursor of L-cysteine is L-serine, which undergoes a substitution of its {beta}-hydroxyl with a thiol in two steps. Serine acetyltransferase (EC 2.3.1.30) catalyzes the acetylation (by acetyl-CoA) of the {beta}-hydroxyl of L-serine to give O-acetyl-L-serine (OAS). The final step, the {alpha},{beta}-elimination of acetate from OAS and the addition of H2S to give L-cysteine is then catalyzed by O-acetylserine sulfhydrylase (OASS; EC 2.5.1.47).
In enteric bacteria, two isozymes of OASS, A and B, are produced under aerobic and anaerobic growth conditions, respectively. The A and B isozymes are homodimeric with Mr of about 68,900 and 64,000, respectively, and each has one tightly bound pyridoxal 5'-phosphate (PLP) per subunit.
This pathway is regulated at the genetic level in its second step, with both cysteine synthase isozymes being under the positive control of the cysteine-responsive transcription factor CysB. It is also subject to very strong feedback inhibition of its first step by the final pathway product, cysteine.

Although two cysteine synthase isozymes exist, only cysteine synthase A (CysK) forms a complex with serine acetyltransferase. CysK is also the only one of the two cysteine synthases that is required for cell viability on cysteine-free medium.

==========Variant codes:==========

1.0 - complete sulfate reduction (assimilatory) pathway of cysteine biosynthesis:
(CysD) +(CysC) +(CysH) +(*SR) +(CysE) + (*CysK);
1.1 - sulfate reduction pathway and Sulfate_transport system;
1.7 - sulfate reduction pathway and L-Homocysteine_synthesis;
1.17 - sulfate reduction pathway + Sulfate_transport system + L-Homocysteine_synthesis;

2.0 - pathway of cysteine biosynthesis as a two-step conversion starting from L-serine and yielding L-cysteine - (CysE) + (*CysK);
2.1 - same with Sulfate_transport system;
2.17 - same with Sulfate_transport system and L-Homocysteine_synthesis;

3.0 - cysteine synthesized from O-Acetyl-L-serine ( no CysE gene)
3.1 - same with Sulfate_transport system

Literature:
Structure and mechanism of O-acetylserine sulfhydrylase. Rabeh WM The Journal of biological chemistry 2004 Jun 25, PMID 15073190
Sulfur amino acid metabolism: pathways for production and removal of homocysteine and cysteine. Stipanuk MH Annual review of nutrition 2004, PMID 15189131